Pathway figure: Genomic Response to TGFB1 Dictates Failed Repair and Progression of Fibrotic Disease in the Obstructed Kidney
Paper: The Genomic Response to TGF-β1 Dictates Failed Repair and Progression of Fibrotic Disease in the Obstructed Kidney. Craig E. Higgins, et al. Front Cell Dev Biol. 2021;9:678524. PMC8284093, F11
Candidate Homo sapiens genes, from OCR of the figure and alias matching: TRRAP, POU4F2, JMY, HDAC2, MDM2, SMARCA4, TP53BP2, PCBP4, EP300, CREBBP, BCL6, TAP1, BAX, BNIP3L, FDXR, CCNC, MAP4K4, DKK1, CCNI, ZNF385A, IRF5, CSE1L, RB1, PRMT1, GPX1, TYRP1, CD82, BCL2L14, TADA2B, TNFRSF10D, APAF1, POU4F1, PCNA, SERPINE1, COL18A1, PRKAB1, RRM2B, HIC1, SFN, PRDM1, SESN1, MMP2, BCL2L2, KAT2A, ATF3, BCL2A1, TAF9, TP73, HSPA1B, BCL2, PMAIP1, DUSP1, PML, CEBPZ, DDIT4, TP53, RCHY1, RGCC, HTT, BBC3, MLH1, EGFR, HSPA1A, MSH2, JUN, AIFM2, DUSP5, AFP, SP1, EPHA2, FOXA1, BTG2, DDX5, HSPA7, BID, FAS, TNFRSF10B, NFYC, TP53INP1, IGFBP3, CASP1, PIDD1, MCL1, TGFA, PMS2, BAK1, CASP6, HGF, APC, NFYB, VDR, DGCR8, DROSHA, E2F1, NDRG1, ARID3A, CCNB1, CAV1, PLK3, NFYA, TIGAR, TP63, RNF144B, DDB2, CTSD, TRIAP1, PERP, SCN3B, TFDP1, CASP10, TNFRSF10A, TSC2, PTEN, SPP1, SH2D1A, EDN2, PPM1J, LIF, E2F2, E2F3

Caption: Direct p53 effectors. There are a significant number of p53 target genes that control a broad range of cellular processes, including cell cycle arrest, cell senescence, DNA repair, metabolic adaptation and cell death. Of these, approximately 135 are listed in the Pathway Interaction Database as direct p53 effectors. SERPINE1 (PAI-1) (highlighted in yellow) is among the most prominent since, as a major p53 target gene, it regulates cell proliferation and migration, ECM remodeling, wound healing, invasion and metastasis, senescence and survival (e.g., , ; ).
